Enzyme: Transferred to 3.4.17.2
EC 3.4.2.2
Class: Hydrolases > Acting on peptide bonds (peptidases) > Peptidyl-amino-acid hydrolases (deleted sub-subclass)

## Comment
- Transferred entry: carboxypeptidase B. Now EC 3.4.17.2, carboxypeptidase B

## History
- EC 3.4.2.2 created 1961, deleted 1972
